Organism: Homo sapiens
Source: CollecTRI2
Regulator class: DNA-binding transcription factor
Content: signed links from curated resources and from text mining of abstracts (ExTRI2); counts in brackets are statements of an increase or a decrease

Activated targets (2):
- UCP1 (uncoupling protein 1): ExTRI2 (3 up, 0 down); PMID 27264172
- PPARGC1A (PPARG coactivator 1 alpha): ExTRI2; PMID 27264172

Repressed targets (5):
- EGFR (epidermal growth factor receptor): ExTRI2 (0 up, 4 down); PMID 28947780
- CD44 (CD44 molecule (IN blood group)): ExTRI2; PMID 36119845
- PROM1 (prominin 1): ExTRI2; PMID 36119845
- POU5F1 (POU class 5 homeobox 1): ExTRI2; PMID 36119845
- SOX2 (SRY-box transcription factor 2): ExTRI2; PMID 36119845

Regulator: ZNF516 (zinc finger protein 516)
